Bacterial regulation of host histone phosphorylation and lactylation
Reprogramming host histone modifications by bacterial pathogens. Shira Zelikman, et al. Mol Cells. 2026 Mar;49(3). PMC12914800, F5

Bacterial regulation of host histone phosphorylation and lactylation. Bacterial infection is associated with changes in histone phosphorylation and lactylation, largely through indirect mechanisms. (A) Histone phosphorylation, in which bacterial toxins or effectors modulate host signaling pathways or phosphatase activity, leading to context-dependent changes in histone H3S10 phosphorylation. (B) Histone lactylation, in which infection-induced metabolic changes, such as increased intracellular lactate, are associated with altered histone lactylation, potentially through effects on host acetyltransferases such as p300

Automatic matches of the figure's words to Homo sapiens gene names (unchecked): CXCL2, DUSP4, ARG1, VEGFA
